1-O-[2-(Acetylamino)-2-deoxy-alpha-D-glucopyranosyl]-D-myo-Inositol (cpd21029) in ModelSEED biochemistry

formula C14H25NO11, charge 0, mass 383.0; SMILES CC(=O)N[C@H]1[C@@H](O[C@@H]2[C@H](O)[C@H](O)[C@@H](O)[C@H](O)[C@H]2O)O[C@H](CO)[C@@H](O)[C@@H]1O; InChIKey MRKTUVZZZRUSQR-JPUVNKLSSA-N

Synonyms: 1-(2-Acetamido-2-deoxy-alpha-D-glucopyranosyl)-1D-myo-inositol; 1-(2-acetamido-2-deoxy-alpha-D-glucopyranosyl)-1D-myo-inositol; 1-D-myo-inosityl-2-acetamido-2-deoxy-alpha-D-glucopyranoside; 1-O-(2-acetamido-2-deoxy-alpha-D-glucopyranosyl)-1D-myo-inositol; 1D-myo-inositol 2-acetamido-2-deoxy-alpha-D-glucopyranoside; GlcNAc-(alpha1,1)-1D-Ins; GlcNAc-Ins; GlcNac-Ins

KEGG C19784; MetaCyc CPD1G-1; ChEBI 52442

Formed in:
- H2O + 1-O-(2-acetamido-2-deoxy-alpha-D-glucopyranosyl)-D-myo-inositol-3-phosphate => Phosphate + 1-O-[2-(Acetylamino)-2-deoxy-alpha-D-glucopyranosyl]-D-myo-Inositol (rxn21315)
- H2O + 1-O-(2-Acetamido-2-deoxy-alpha-D-glucopyranosyl)-1D-myo-inositol 3-phosphate => Phosphate + 1-O-[2-(Acetylamino)-2-deoxy-alpha-D-glucopyranosyl]-D-myo-Inositol (rxn49750)
Consumed in:
- H2O + 1-O-[2-(Acetylamino)-2-deoxy-alpha-D-glucopyranosyl]-D-myo-Inositol <=> Acetate + H+ + 1-O-(2-Amino-2-deoxy-alpha-D-glucopyranosyl)-1D-myo-inositol (rxn16494, EC 3.5.1.103)